Pathway figure: Hypothetical model to describe the mechanisms and outcomes of MAPK activation induced by different levels of ROS
Paper: Mitochondria in the Center of Human Eosinophil Apoptosis and Survival. Pinja Ilmarinen, et al. Int J Mol Sci. 2014 Mar;15(3):3952-3969. PMC3975377, F1
Possible Mus musculus genes, matched automatically to the figure's text: ap, Apk, Mst1, Jund

Caption: Hypothetical model to describe the mechanisms and outcomes of MAPK activation induced by different levels of ROS. If a pro-apoptotic stimulant induces release of ROS that is high enough to quench MKP, this may lead to prolonged JNK activation and apoptosis (B); Low levels of ROS may lead to transient activation of JNK due to presence of active MKP and end up in a protective response (A). The specific pathway mediating activation of Mst1 is unclear. ROS, reactive oxygen species; MAP3K, mitogen-activated protein kinase kinase kinase; MAP2K, mitogen-activated protein kinase kinase; JNK, c-Jun N-terminal kinase; MKP, MAP kinase phosphatase; Mst1, mammalian sterile 20-like kinase 1.
